croneton
Homo sapiens, Comparative Toxicogenomics Database, MeSH C011735

Interactions in context:
- croneton inhibits the reaction [Hydrocortisone results in increased activity of NR3C1 protein] (PMID 26647222)
